MNXR121454: (methylsulfanyl)alkanaldoxime N-monooxygenase

Reaction: (Z)-1-(glutathion-S-yl)-N-hydroxy-omega-(methylsulfanyl)nonan-1-imine (MNXM10478) + an oxidized flavin (MNXM729100) + 2 H2O (WATER) = (E)-9-(methylsulfanyl)nonanal oxime (MNXM3523) + glutathione (MNXM490899) + a reduced flavin (MNXM728238) + O2 (MNXM735438)
Not balanced or not checked.
Compounds:
- (Z)-1-(glutathion-S-yl)-N-hydroxy-omega-(methylsulfanyl)nonan-1-imine (MNXM10478; metacycM:CPD-12405), C20H35N4O7S2, charge -1, SMILES CSCCCCCCCC/C(=N/O)SC[C@H](NC(=O)CC[C@H]([NH3+])C(=O)[O-])C(=O)NCC(=O)[O-]
- an oxidized flavin (MNXM729100; chebi:60531), C12H8N4O2*, charge -1, SMILES [*]N1C2=CC(C)=C(C)C=C2N=C2C(=O)[N-]C(=O)N=C21
- H2O (WATER; mnx:WATER), H2O, charge 0, SMILES [H]O[H]
- (E)-9-(methylsulfanyl)nonanal oxime (MNXM3523; chebi:134685), C10H21NOS, charge 0, SMILES CSCCCCCCCC/C=N/O
- glutathione (MNXM490899; chebi:57925), C10H16N3O6S, charge -1, SMILES [NH3+][C@@H](CCC(=O)N[C@@H](CS)C(=O)NCC(=O)[O-])C(=O)[O-]
- a reduced flavin (MNXM728238; chebi:62787), C12H11N4O2*, charge 0, SMILES [*]N1C2=CC(C)=C(C)C=C2NC2=C1NC(=O)NC2=O
- O2 (MNXM735438; chebi:15379), O2, charge 0, SMILES O=O
EC numbers: 1.14.14.43 ((methylsulfanyl)alkanaldoxime N-monooxygenase)

The same reaction in each source database:
- MetaCyc RXN-18162: (E)-9-(methylsulfanyl)nonanal oxime + dioxygen + a reduced [NADPH-hemoprotein reductase] + glutathione => (Z)-1-(glutathion-S-yl)-N-hydroxy-omega-(methylsulfanyl)nonan-1-imine + an oxidized [NADPH-hemoprotein reductase] + 2 H2O
